MNXR121632: reaction in the MetaNetX namespace

Reaction: L-homoserine + NH4(+) + Acceptor = a reduced two electron carrier + L-canaline
Not balanced or not checked.

The same reaction in each source database:
- MetaCyc RXN-25: L-homoserine + ammonium + an oxidized electron carrier => L-canaline + a reduced two electron carrier + H+
- ModelSEED rxn43765: NH3 + L-Homoserine + Acceptor = H+ + Canaline + Donor-H2
